neosaxitoxin
Equus caballus, Comparative Toxicogenomics Database, MeSH C034902

Interactions in context:
- neosaxitoxin inhibits the reaction [lipopolysaccharide, Escherichia coli O111 B4 results in increased expression of IL1B mRNA] (PMID 32471037)
- neosaxitoxin inhibits the reaction [lipopolysaccharide, Escherichia coli O111 B4 results in increased expression of NOS2 mRNA] (PMID 32471037)
- neosaxitoxin inhibits the reaction [lipopolysaccharide, Escherichia coli O111 B4 results in increased expression of TNF mRNA] (PMID 32471037)
- neosaxitoxin inhibits the reaction [lipopolysaccharide, Escherichia coli O111 B4 results in increased expression of TNF protein] (PMID 32471037)

Effects on cell and tissue processes:
- neosaxitoxin inhibits the reaction [lipopolysaccharide, Escherichia coli O111 B4 results in increased positive regulation of nitric oxide biosynthetic process], in Leukocytes, Mononuclear, Macrophages, Cells, Cultured (PMID 32471037)
